Organism: Homo sapiens

Regulation collected from pathway and interaction resources:
1. HNF1A (Hepatocyte nuclear factor 1-alpha) induces transcription of [this gene product] [ExTRI, NTNU.Curated; PMID 20829431]
2. Binding partners, no direction known: EWSR1 [HPRD, SPIKE; PMID 16189514]

Intercellular roles and location: plasma membrane, receptor, transmembrane, transporter

Target: SLC22A24
Identifier: Q8N4F4
Protein name: Steroid transmembrane transporter SLC22A24